Organism: Segatella bryantii (Prevotella bryantii)

Sub-pathway: D-glyceraldehyde 3-phosphate and glycerone phosphate from D-glucose
Step 1 of 4: Glucomannokinase, UniProt P82680, EC 2.7.1.2, 2.7.1.7
  D-glucose + ATP = D-glucose 6-phosphate + ADP + H(+) [RHEA:17825]
  D-mannose + ATP = D-mannose 6-phosphate + ADP + H(+) [RHEA:11028]
  Regulation: Competitively inhibited by 2-deoxy-glucose.
  Function: The enzyme has great affinity for glucose and mannose.

Pathway: glycolysis (carbohydrate degradation) in Segatella bryantii (Prevotella bryantii).
